(R)-pantothenate biosynthesis in Halorhodospira halophila (strain DSM 244 / SL1) (Ectothiorhodospira halophila (strain DSM 244 / SL1))

Class: Cofactor biosynthesis

Sub-pathway: (R)-pantoate from 3-methyl-2-oxobutanoate
Step 1 of 2: 3-methyl-2-oxobutanoate hydroxymethyltransferase, gene panB (Hhal_0675), UniProt A1WUU5, EC 2.1.2.11
  (6R)-5,10-methylene-5,6,7,8-tetrahydrofolate + 3-methyl-2-oxobutanoate + H2O = 2-dehydropantoate + (6S)-5,6,7,8-tetrahydrofolate [RHEA:11824]
  Cofactors: Mg(2+)
  Location: Cytoplasm
  Evidence for the pathway: by sequence model

Sub-pathway: beta-alanine from L-aspartate
Step 1 of 1: Aspartate 1-decarboxylase, gene panD (Hhal_0673), UniProt A1WUU3, EC 4.1.1.11
  L-aspartate + H(+) = beta-alanine + CO2 [RHEA:19497]
  Cofactors: pyruvate
  Location: Cytoplasm
  Function: Catalyzes the pyruvoyl-dependent decarboxylation of aspartate to produce beta-alanine.
  Evidence for the pathway: by sequence model

Sub-pathway: (R)-pantothenate from (R)-pantoate and beta-alanine
Step 1 of 1: Pantothenate synthetase, gene panC (Hhal_0674), UniProt A1WUU4, EC 6.3.2.1
  (R)-pantoate + beta-alanine + ATP = (R)-pantothenate + AMP + diphosphate + H(+) [RHEA:10912]
  Location: Cytoplasm
  Evidence for the pathway: by sequence model
